Galactose metabolism in Caldanaerobacter subterraneus subsp. tengcongensis (strain DSM 15242 / JCM 11007 / NBRC 100824 / MB4) (Thermoanaerobacter tengcongensis)

Class: Carbohydrate metabolism

Member: Galactokinase, gene galK (TTE1928), UniProt Q8R8R7, EC 2.7.1.6
  alpha-D-galactose + ATP = alpha-D-galactose 1-phosphate + ADP + H(+) [RHEA:13553]
  Location: Cytoplasm
  Evidence for the pathway: by sequence model
Member: Galactose-1-phosphate uridylyltransferase, gene galT (TTE1929), UniProt Q8R8R6, EC 2.7.7.12
  alpha-D-galactose 1-phosphate + UDP-alpha-D-glucose = alpha-D-glucose 1-phosphate + UDP-alpha-D-galactose [RHEA:13989]
  Location: Cytoplasm
  Evidence for the pathway: by sequence model
